SynGO synapse annotation of Ppp3ca
GO-CAM causal activity model. Organism: Rattus norvegicus.
Rationale: In this study authors generated antisera against calcineurin A alpha by immunizing a rabbit and used it to detect calcineurin A alpha in different subcellular fractions prepared from rat brain. Though data showing the relative amounts of calcineurin A alpha in the different fractions is only presented in a table format and blots are not shown, authors claim that Calcineurin A alpha is enriched in the P2C fraction containing synaptosomes, and when this fraction was lysed, 80% of the protein was recovered in the soluble fraction, which suggest that calcineurin A alpha is most abundant in the synaptic cytosol.. Experimental description: "For quantitative determination of the isoforms in tissue homogenates from various regions of the rat brain and in aliquots of subcellular fractions, male Wistar rats (weighing 150-200 g) were decapitated, and brains were quickly removed." The antisera was prepared against the rat Calcineurin A alpha sequence as described in Ito et al., 1989.
Gene products: Ppp3ca

Annotated activities:
1. activity of Ppp3ca [cell fractionation, immunodetection assay, qualitative western immunoblotting: PMID 1313851]
   occurs in: synapse (part of brain) [PMID 1313851]